A lipid-related gene of Macaca mulatta (LIPID MAPS Proteome Database).

Similarity: Belongs to the calycin superfamily. Fatty-acid binding protein (FABP) family.
KEGG pathways: PPAR signaling pathway
GO function: lipid binding (IEA); transporter activity (IEA)
GO process: brown fat cell differentiation (IEA); cellular response to lithium ion (IEA); cholesterol homeostasis (IEA); cytokine production (IEA); negative regulation of protein kinase activity (IEA); negative regulation of transcription, DNA-templated (IEA); positive regulation of inflammatory response (IEA); white fat cell differentiation (IEA)
GO component: cytoplasm (IEA)
Domains: Calycin; Calycin-like; Cytosolic fatty-acid binding; Lipocalin/cytosolic fatty-acid binding domain

Name of this entry: FABP4, fatty acid binding protein 4, adipocyte (Macaca mulatta).